Organism: Synechocystis sp. (strain PCC 6714) (Aphanocapsa sp. (strain PCC 6714))

Member: Phytoene dehydrogenase, gene crtI, UniProt P21134, EC 1.3.99.-
  Cofactors: NAD(+), NADP(+), FAD
  Function: This enzyme converts phytoene into zeta-carotene via the intermediary of phytofluene by the symmetrical introduction of two double bonds at the C-11 and C-11' positions of phytoene.

Pathway: lycopene biosynthesis (carotenoid biosynthesis) in Synechocystis sp. (strain PCC 6714) (Aphanocapsa sp. (strain PCC 6714)).
